Mycl (MGI:MGI:96799)
Organism: Mus musculus
Type: Gene Ontology causal activity model

Annotated activities:
- Mycl acts causally upstream of or within regulation of inner ear auditory receptor cell differentiation [genetic interaction: PMID 23022312]
- Mycl has protein binding; input Max [physical interaction: PMID 10229200]